Pathway figure: Amplifying molecular mechanisms underlying the combined effects of diphenyl diselenide (PhSe2) and exercise in aging and age-related diseases
Paper: Enhancing effects of diphenyl diselenide and β-hydroxy β-methylbutyrate combined with exercise on neuroprotection, memory, mitochondrial function, muscle function, and inflammation regulation in older adults and age-related diseases. Ranran Huang, et al. Front Nutr. 2026 Jun 18;13(NA). PMC13322924, F1
Possible Homo sapiens genes, matched automatically to the figure's text: IGF1R, BDNF, GFAP, NQO1, BAX

Caption: Amplifying molecular mechanisms underlying the combined effects of diphenyl diselenide (PhSe2) and exercise in aging and age-related diseases. The schematic illustrates the integrated and convergent signaling pathways through which physical exercise and PhSe2 supplementation modulate aging-associated neurodegenerative, metabolic, and inflammatory processes, based predominantly on evidence from preclinical aging models. (a) Exercise activates mechanosensitive and metabolic signaling cascades, including Ca2+ influx, AMPK, CaMKII, and IGF-1/PI3K/Akt/mTOR pathways, leading to enhanced mitochondrial biogenesis via PGC-1α, improved muscle protein synthesis, and suppression of FOXO-mediated atrophy genes (e.g., MuRF1 and Atrogin-1). (b) PhSe2 exerts redox-modulatory and anti-inflammatory effects by mimicking glutathione peroxidase activity, improving the GSH/GSSG ratio, reducing cytosolic and mitochondrial reactive oxygen species (ROS), activating Nrf2-dependent antioxidant defenses (HO-1, NQO1), and attenuating pro-inflammatory signaling pathways including IKKβ/NF-κB and stress-activated MAPKs (JNK, p38). (c) Convergence of exercise- and PhSe2-induced signaling in the aging brain enhances neuroprotection, characterized by increased BDNF/TrkB signaling, activation of cAMP/PKA/CREB pathways, upregulation of anti-apoptotic proteins (Bcl-2), suppression of pro-apoptotic mediators (Bax, caspase-3, PARP cleavage), and reduced astrocytic and microglial activation (GFAP, Iba-1), collectively supporting synaptic plasticity, GABAergic neurotransmission, and cognitive function
